Protein: Jak2 (Janus kinase 2)
Species: Rattus norvegicus
Database: PhosphoSitePlus regulatory sites
Protein type: EC 2.7.10.2; KINASE; Kinase, protein; Oncoprotein; Protein kinase, TK; Protein kinase, tyrosine (non-receptor)
UniProt: Q62689

Modified sites with a known effect (2):
- Y1007 phosphorylation: VLPQDKEyYKVKEPG | domain PK_Tyr_Ser-Thr | function: enzymatic activity, induced | PMID 15065871
- Y1008 phosphorylation: LPQDKEYyKVKEPGE | domain PK_Tyr_Ser-Thr | function: enzymatic activity, induced | PMID 15065871
